Pathway figure: Schematic diagram showing the proposed mechanism underlying neuroprotective effect of AE leaf extract against glutamate-induced oxidative toxicity
Paper: Acanthus ebracteatus leaf extract provides neuronal cell protection against oxidative stress injury induced by glutamate. Anchalee Prasansuklab, et al. BMC Complement Altern Med. 2018;18:278. PMC6192065, Fig. 7
Possible Homo sapiens genes, matched automatically to the figure's text: AIFM1

Caption: Schematic diagram showing the proposed mechanism underlying neuroprotective effect of AE leaf extract against glutamate-induced oxidative toxicity. AE leaf extract provides neuronal cell protection against oxidative stress-mediated apoptosis induced by excessive extracellular glutamate by suppressing ROS formation, inhibiting AIF translocation into the nucleus, and activating the Nrf2/ARE signaling pathway
